TPP regulon
Acidovorax avenae subsp. citrulli AAC00-1, RegPrecise 3

Biological process: Thiamine biosynthesis
Effector: Thiamine pyrophosphate
Regulator family: RF00059
Regulog: TPP - Comamonadaceae
Regulator type: RNA regulatory element
Size: 11 genes in 3 operons
Method: comparative genomics reconstruction; positions are relative to the first gene's start codon

Regulated operons:
Operon thiO-thiS-thiG-thiE
  Element: GGACGAAACAGGGGT... at -170 (score 52.7)
  thiO (Aave_3068): Glycine oxidase ThiO (EC 1.4.3.19)
  thiS (Aave_3069): Sulfur carrier protein ThiS
  thiG (Aave_3070): Thiazole biosynthesis protein ThiG
  thiE (Aave_3071): Thiamin-phosphate pyrophosphorylase (EC 2.5.1.3)
Operon thiC
  Element: CGCCTGCTCCGGGGT... at -292 (score 54)
  thiC (Aave_0829): Thiamin biosynthesis protein ThiC
Operon PF04443-PF05893-thiZ-thiX-thiY-oarX
  Element: CCGCAACGCTCCGGG... at -185 (score 50.5)
  PF04443 (Aave_4517): Acyl-protein synthetase, LuxE
  PF05893 (Aave_4516): putative acyl-CoA reductase
  thiZ (Aave_4515): Hydroxymethylpyrimidine ABC transporter, ATPase component
  thiX (Aave_4514): Hydroxymethylpyrimidine ABC transporter, transmembrane component
  thiY (Aave_4513): Hydroxymethylpyrimidine ABC transporter, substrate-binding component
  oarX (Aave_4512): Thiamin-related 3-oxoacyl-[acyl-carrier protein] reductase OarX
